prkaa1 (ZFIN:ZDB-GENE-030325-1)
Organism: Danio rerio
Type: Gene Ontology causal activity model

Annotated activities:
- prkaa1 acts causally upstream of or within negative regulation of DNA-templated transcription [PMID 26190112]